CTPS1 (Homo sapiens): relations recorded in Comparative Toxicogenomics Database
Gene-to-gene relations here were derived automatically, often by joining two papers through a shared chemical. They need not mean that one gene acts on the other.

CTPS1 has its expression controlled by PIK3CA [PMID 20453058].
CTPS1 has its state changed by OGA.
CTPS1 is affected by (-)-epigallocatechin 3-gallate [PMID 22079256]; 17beta-estradiol [PMID 16474171, 31614463]; 2,2',4,4'-Tetrabromodiphenyl ether [PMID 31675489]; 2,3,7,8-tetrachlorodibenzodioxine [PMID 20106945, 21632981]; 2,4,6-tribromophenol [PMID 31675489]; 2-palmitoylglycerol [PMID 37199045]; 4,4'-sulfonyldiphenol [PMID 34186270]; 5-fluorouracil [PMID 19219653]; Aflatoxin B2 alpha [PMID 30157460]; Arsenic Trioxide [PMID 15894607]; CGP 52608 [PMID 28238834]; Copper [PMID 20971185]; FR900359 [PMID 37730182]; Resveratrol [PMID 19167446, 23557933]; S-(1,2-dichlorovinyl)-L-cysteine [PMID 35811015]; acrolein [PMID 32699268]; aflatoxin B1 [PMID 22100608, 25378103]; all-trans-retinoic acid [PMID 15894607, 16054129, 33167477]; alpha-pinene [PMID 32699268]; antimycin A [PMID 33512557]; aristolochic acid A [PMID 33212167]; atrazine [PMID 22378314]; beauvericin [PMID 32407736]; belinostat [PMID 19606018]; benzene [PMID 19162166].
CTPS1 is affected by benzo[a]pyrene [PMID 20064835, 27901495]; benzo[a]pyrene diol epoxide I [PMID 19150397]; bisphenol A [PMID 16474171, 25047013, 29275510, 31675489, 34186270, 37567409]; bisphenol F [PMID 34186270]; caffeine [PMID 35688186]; carbamazepine [PMID 24752500]; cobalt dichloride [PMID 19320972, 19376846]; coumarin [PMID 35688186]; coumestrol [PMID 19167446]; cyclosporin A [PMID 20106945]; decabromodiphenyl ether [PMID 31675489]; deguelin [PMID 33512557]; diclofenac [PMID 24752500]; dioxygen [PMID 26516004]; enniatin [PMID 32407736]; enzyme inhibitor [PMID 23301498]; fenpyroximate [PMID 33512557]; genistein [PMID 16474171]; ivermectin [PMID 32959892]; lipopolysaccharide [PMID 35811015]; menadione [PMID 20044591]; nickel atom [PMID 24768652, 25583101]; nickel sulfate [PMID 16780908]; ozone [PMID 32699268]; polychlorobiphenyl [PMID 16474171].
CTPS1 is affected by potassium chromate [PMID 22079256]; propanal [PMID 26079696]; quercetin [PMID 21632981]; ribonucleotide; silicon dioxide [PMID 25895662]; sodium arsenite [PMID 33939924, 34032870]; thapsigargin [PMID 22378314]; theophylline [PMID 16083514]; trichostatin A [PMID 19606018, 28542535]; tunicamycin [PMID 22378314]; valproic acid [PMID 17292431, 19101580, 20546886, 23179753, 25979313, 27188386 and 2 more]; volatile organic compound [PMID 32699268].
CTPS1 is in a complex with CAPRIN1; RORA.